Pathway figure: Schematic representation of the proposed biosynthetic pathway of defence-related flavonoids in sorghum
Paper: Untargeted Metabolomics Reveal Defensome-Related Metabolic Reprogramming in Sorghum bicolor against Infection by Burkholderia andropogonis. Charity R. Mareya, et al. Metabolites. 2019 Jan;9(1):8. PMC6359421, F8

Caption: Schematic representation of the proposed biosynthetic pathway of defence-related flavonoids in sorghum. This pathway displays some of the flavonoids annotated in sorghum plant extracts following infection with B. andropogonis. Solid lines represent main routes and dashed lines represent alternative routes. Abbreviations: PAL = phenylalanine ammonia lyase; C4H = cinnamate 4-hydroxylase; CCL = coumaryl-CoA ligase; CHS = chalcone synthase; CHI = chalcone isomerase; 7GT = flavanones-7-O-glucosyltransferase; Cm1,2RhaT = 1,2 rhamnosyltransferase; F2HI = flavanone-2-hydrohlyase; FNS = flavone synthase; OGT = O-glycosyltransferase; FRG = flavanones 7-O-glucoside-2”-O-β-l-rhamnosyltransferase; LGR = luteolin 2-O-β-l-rhamnosyltransferase; VRM = vitexin 2”-O-rhamnoside 7-O-methyltransferase; MT = methyltransferase; FND = flavanones 3-dioxygenase; FLS = flavonol synthase; FGT = flavonoid 3-O-glucosyltransferase; FGRT = flavonol-3-O-glucoside l-rhamnosyltransferase; FHS = flavonoid 3’,5’-hydroxylase; CGT = C-glycosyl transferase; HGD = 2-hydroxynaringenin-6-C-glucoside dehydratase; DH = dehydrogenase; ? = enzymes not yet characterised. Metabolites annotated in this study are in italics. Flavones and derivatives are indicated in purple and the flavanone precursors in yellow.
